Action mechanism of MA
Madecassoside Inhibits Body Weight Gain via Modulating SIRT1-AMPK Signaling Pathway and Activating Genes Related to Thermogenesis. Boju Sun, et al. Front Endocrinol (Lausanne). 2021;12:627950. PMC7985537, F10

Schematic diagram of the action mechanism of MA.
